Phospholipid metabolism in Coxiella burnetii (strain Dugway 5J108-111)

Class: Lipid metabolism

Member: Phosphate acyltransferase, gene plsX (CBUD_1584), UniProt A9KEA2, EC 2.3.1.274
  a fatty acyl-[ACP] + phosphate = an acyl phosphate + holo-[ACP] [RHEA:42292]
  Location: Cytoplasm
  Evidence for the pathway: by sequence model
Member: Glycerol-3-phosphate acyltransferase, gene plsY (CBUD_1323), UniProt A9KFT7, EC 2.3.1.275
  an acyl phosphate + sn-glycerol 3-phosphate = a 1-acyl-sn-glycero-3-phosphate + phosphate [RHEA:34075]
  Location: Cell inner membrane; Multi-pass membrane protein
  Function: Catalyzes the transfer of an acyl group from acyl-phosphate (acyl-PO(4)) to glycerol-3-phosphate (G3P) to form lysophosphatidic acid (LPA). This enzyme utilizes acyl-phosphate as fatty acyl donor, but not acyl-CoA or acyl-ACP.
  Evidence for the pathway: by sequence model
